Nucleotide Salvage Pathway in Escherichia coli O157:H7 str. Sakai
Subsystem of iECs_1301, a genome-scale metabolic model of Escherichia coli O157:H7 str. Sakai. It holds 140 reactions and 77 genes.

1. 2',3'-cyclic-nucleotide phosphodiesterase (UMP) (periplasm), EC 3.1.4.16
   2',3'-Cyclic UMP + H2O -> 3 UMP + H+  (periplasm)
   Genes: ECs5191

2. 3'-nucleotidase (UMP) (periplasm), EC 3.1.3.6
   3 UMP + H2O -> Phosphate + Uridine  (periplasm)
   Genes: ECs5191

3. 2',3'-cyclic-nucleotide phosphodiesterase (CMP) (periplasm), EC 3.1.4.16
   2',3'-Cyclic CMP + H2O -> 3 CMP + H+  (periplasm)
   Genes: ECs5191

4. 3'-nucleotidase (CMP) (periplasm), EC 3.1.3.6
   3 CMP + H2O -> Cytidine + Phosphate  (periplasm)
   Genes: ECs5191

5. 2',3'-cyclic-nucleotide phosphodiesterase (AMP) (periplasm), EC 3.1.4.16
   2',3'-Cyclic AMP + H2O -> 3 AMP + H+  (periplasm)
   Genes: ECs5191

6. 3'-nucleotidase (AMP) (periplasm), EC 3.1.3.6
   3 AMP + H2O -> Adenosine + Phosphate  (periplasm)
   Genes: ECs5191

7. 2',3'-cyclic-nucleotide phosphodiesterase (GMP) (periplasm), EC 3.1.4.16
   2',3'-Cyclic GMP + H2O -> Guanosine 3 phosphate + H+  (periplasm)
   Genes: ECs5191

8. 3'-nucleotidase (GMP) (periplasm), EC 3.1.3.6
   Guanosine 3 phosphate + H2O -> Guanosine + Phosphate  (periplasm)
   Genes: ECs5191

9. Adenylate kinase, EC 2.7.4.3
   AMP + ATP <-> 2 ADP  (cytosol)
   Genes: ECs0527

10. Adentylate kinase (GTP), EC 2.7.4.10, 2.7.4.4
   AMP + GTP <-> ADP + GDP  (cytosol)
   Genes: ECs0527

11. Adenylate cyclase, EC 4.6.1.1
   ATP -> CAMP + Diphosphate  (cytosol)
   Genes: ECs4736

12. 3',5'-cyclic-nucleotide phosphodiesterase, EC 3.1.4.53, 3.1.4.17
   CAMP + H2O -> AMP + H+  (cytosol)
   Genes: dosP

13. ADPribose diphosphatase, EC 3.6.1.13
   ADPribose + H2O -> AMP + 2 H+ + Alpha-D-Ribose 5-phosphate  (cytosol)
   Genes: ECs4239 or ECs3922

14. AMP nucleosidase, EC 3.2.2.4
   AMP + H2O -> Adenine + Alpha-D-Ribose 5-phosphate  (cytosol)
   Genes: ECs2779

15. Adenine deaminase, EC 3.5.4.2
   Adenine + H2O + H+ -> Hypoxanthine + Ammonium  (cytosol)
   Genes: ECs4602

16. Hypoxanthine phosphoribosyltransferase (Hypoxanthine), EC 2.4.2.8
   Hypoxanthine + 5-Phospho-alpha-D-ribose 1-diphosphate -> IMP + Diphosphate  (cytosol)
   Genes: ECs0265 or ECs0129

17. 5'-nucleotidase (IMP), EC 3.1.3.5, 3.1.3.99
   H2O + IMP -> Inosine + Phosphate  (cytosol)
   Genes: ECs3598

18. Inosine hydrolase, EC 3.2.2.8, 3.2.2.2, 3.2.2.1
   H2O + Inosine -> Hypoxanthine + D-Ribose  (cytosol)
   Genes: ECs0033

19. Hypoxanthine dehydrogenase, EC 1.17.1.4
   H2O + Hypoxanthine + NAD+ -> H+ + NADH + Xanthine  (cytosol)
   Genes: ECs3739 and ECs3740 and ECs3741

20. Xanthine dehydrogenase, EC 1.17.1.4
   H2O + NAD+ + Xanthine -> H+ + NADH + Urate  (cytosol)
   Genes: ECs3739 and ECs3740 and ECs3741

21. Xanthine phosphoribosyltransferase, EC 2.4.2.8, 2.4.2.22
   5-Phospho-alpha-D-ribose 1-diphosphate + Xanthine -> Diphosphate + Xanthosine 5'-phosphate  (cytosol)
   Genes: ECs0265

22. 5'-nucleotidase (XMP), EC 3.1.3.5
   H2O + Xanthosine 5'-phosphate -> Phosphate + Xanthosine  (cytosol)
   Genes: ECs3598

23. Xanthosine hydrolase, EC 3.2.2.1
   H2O + Xanthosine -> D-Ribose + Xanthine  (cytosol)
   Genes: ECs0033

24. Purine-nucleoside phosphorylase (Xanthosine), EC 2.4.2.1, 2.4.2.-
   Phosphate + Xanthosine <-> Alpha-D-Ribose 1-phosphate + Xanthine  (cytosol)
   Genes: xapA

25. Purine-nucleoside phosphorylase (Adenosine), EC 2.4.2.1
   Adenosine + Phosphate <-> Adenine + Alpha-D-Ribose 1-phosphate  (cytosol)
   Genes: ECs5343

26. Adenine phosphoribosyltransferase, EC 2.4.2.8, 2.4.2.7
   Adenine + 5-Phospho-alpha-D-ribose 1-diphosphate -> AMP + Diphosphate  (cytosol)
   Genes: ECs0522

27. Purine-nucleoside phosphorylase (Deoxyadenosine), EC 2.4.2.1
   Deoxyadenosine + Phosphate <-> 2-Deoxy-D-ribose 1-phosphate + Adenine  (cytosol)
   Genes: ECs5343

28. Deoxyuridine phosphorylase, EC 2.4.2.3, 2.4.2.1, 2.4.2.4, 2.4.2.2
   Deoxyuridine + Phosphate <-> 2-Deoxy-D-ribose 1-phosphate + Uracil  (cytosol)
   Genes: ECs5341 or ECs5343

29. Purine-nucleoside phosphorylase (Deoxyguanosine), EC 2.4.2.1, 2.4.2.4
   Deoxyguanosine + Phosphate <-> 2-Deoxy-D-ribose 1-phosphate + Guanine  (cytosol)
   Genes: ECs5343

30. Purine-nucleoside phosphorylase (Deoxyinosine), EC 2.4.2.1, 2.4.2.4
   Deoxyinosine + Phosphate <-> 2-Deoxy-D-ribose 1-phosphate + Hypoxanthine  (cytosol)
   Genes: ECs5343

31. Thymidine phosphorylase, EC 2.4.2.4, 2.4.2.2
   Phosphate + Thymidine <-> 2-Deoxy-D-ribose 1-phosphate + Thymine  (cytosol)
   Genes: ECs5341

32. Purine-nucleoside phosphorylase (Inosine), EC 2.4.2.15, 2.4.2.1
   Inosine + Phosphate <-> Hypoxanthine + Alpha-D-Ribose 1-phosphate  (cytosol)
   Genes: ECs5343

33. Purine-nucleoside phosphorylase (Guanosine), EC 2.4.2.15, 2.4.2.1
   Guanosine + Phosphate <-> Guanine + Alpha-D-Ribose 1-phosphate  (cytosol)
   Genes: ECs5343

34. Guanine deaminase, EC 3.5.4.3
   Guanine + H2O + H+ -> Ammonium + Xanthine  (cytosol)
   Genes: ECs3756

35. Guanine phosphoribosyltransferase, EC 2.4.2.8, 2.4.2.7, 2.4.2.22
   Guanine + 5-Phospho-alpha-D-ribose 1-diphosphate -> GMP + Diphosphate  (cytosol)
   Genes: ECs0265 or ECs0129

36. Guanylate kinase (GMP:ATP), EC 2.7.4.8
   ATP + GMP <-> ADP + GDP  (cytosol)
   Genes: ECs4523

37. 5'-nucleotidase (GMP), EC 3.1.3.5
   GMP + H2O -> Guanosine + Phosphate  (cytosol)
   Genes: ECs3598

38. Guanosine kinase, EC 2.7.1.73
   ATP + Guanosine -> ADP + GMP + H+  (cytosol)
   Genes: ECs0530

39. Pyrimidine-nucleoside phosphorylase (uracil), EC 2.4.2.3, 2.4.2.2
   Phosphate + Uridine <-> Alpha-D-Ribose 1-phosphate + Uracil  (cytosol)
   Genes: ECs4761

40. Dihydrouracil dehydrogenase (NAD), EC 1.3.1.1
   5,6-dihydrouracil + NAD+ <-> H+ + NADH + Uracil  (cytosol)
   Genes: ECs3039 and ECs3038

41. Pyrimidine oxygenase
   H+ + NADH + O2 + Uracil -> NAD+ + Ureidoacrylate peracid  (cytosol)
   Genes: ECs1258 and ECs1253

42. Peroxyureidoacrylate hydrolase, EC 3.5.1.110
   H2O + Ureidoacrylate peracid -> Carbamate + H+ + Peroxyaminoacrylate  (cytosol)
   Genes: ECs1257

43. Carbamate deaminase, EC 4.2.1.104, 3.5.1.110
   Carbamate + 2 H+ -> CO2 + Ammonium  (cytosol)
   Genes: none (spontaneous)

44. Peroxyaminoacrylate reductase
   NADH + Peroxyaminoacrylate -> 3-Aminoacrylate + H2O + NAD+  (cytosol)
   Genes: ECs1256

45. 3-aminoacrylate hydrolase, EC 3.5.1.-
   3-Aminoacrylate + H2O + H+ -> Malonate semialdehyde + Ammonium  (cytosol)
   Genes: ECs1255

46. Malonic semialdehyde reductase, EC 1.1.1.298, 1.1.1.-
   H+ + Malonate semialdehyde + NADPH -> 3-Hydroxypropanoate + NADP+  (cytosol)
   Genes: ECs1254 or ECs2148

47. Uracil phosphoribosyltransferase, EC 2.4.2.9
   5-Phospho-alpha-D-ribose 1-diphosphate + Uracil -> Diphosphate + UMP  (cytosol)
   Genes: ECs3360

48. 5'-nucleotidase (UMP), EC 3.1.3.5
   H2O + UMP -> Phosphate + Uridine  (cytosol)
   Genes: ECs3598 or ECs5332

49. Uridine kinase (GTP:Uridine), EC 2.7.1.48
   GTP + Uridine -> GDP + H+ + UMP  (cytosol)
   Genes: ECs2873

50. UMP kinase, EC 2.7.4.4, 2.7.4.22, 2.7.4.14
   ATP + UMP <-> ADP + UDP  (cytosol)
   Genes: ECs0993 or ECs0173

51. Insosine kinase, EC 2.7.1.73
   ATP + Inosine -> ADP + H+ + IMP  (cytosol)
   Genes: ECs0530

52. Ap4A synthetase, EC 2.7.7
   2 ATP + H+ -> P1,P4-Bis(5'-adenosyl) tetraphosphate + Diphosphate  (cytosol)
   Genes: ECs3762

53. Ap4A hydrolase, EC 3.6.1.41
   P1,P4-Bis(5'-adenosyl) tetraphosphate + H2O -> 2 ADP + 2 H+  (cytosol)
   Genes: ECs0054

54. Ap5A hydrolase, EC 3.6.1.61
   P1,P5-Bis(5'-adenosyl) pentaphosphate + H2O -> ADP + ATP + 2 H+  (cytosol)
   Genes: ECs0054

55. ATP amine hydrolysis (spontaneous), EC 3.5.4.17, 3.5.4.18
   ATP + H2O + H+ -> ITP + Ammonium  (cytosol)
   Genes: none (spontaneous)

56. Adentylate kinase (ITP)
   AMP + ITP <-> ADP + IDP  (cytosol)
   Genes: ECs0527

57. Nucleoside-triphosphatase (ITP), EC 3.6.1.5
   H2O + ITP -> H+ + IDP + Phosphate  (cytosol)
   Genes: ECs5140 or ECs5352

58. Nucleoside triphosphate pyrophosphorylase (itp), EC 3.6.1.8, 3.6.1.-, 3.6.1.9
   H2O + ITP -> H+ + IMP + Diphosphate  (cytosol)
   Genes: ECs3830

59. CMP nucleosidase, EC 3.2.2.10
   CMP + H2O -> Cytosine + Alpha-D-Ribose 5-phosphate  (cytosol)

60. Cytosine deaminase, EC 3.5.4.1
   Cytosine + H2O + H+ -> Ammonium + Uracil  (cytosol)
   Genes: ECs0390

61. Cytidylate kinase (CMP), EC 2.7.4.25, 2.7.4.14
   ATP + CMP <-> ADP + CDP  (cytosol)
   Genes: ECs0993

62. Nucleoside-diphosphate kinase (ATP:CDP), EC 2.7.4.6
   ATP + CDP <-> ADP + CTP  (cytosol)
   Genes: ECs3380 or ECs0527

63. Nucleoside-triphosphatase (CTP), EC 3.6.1.5, 3.6.1.15
   CTP + H2O -> CDP + H+ + Phosphate  (cytosol)
   Genes: ECs5140

64. Ribonucleoside-diphosphate reductase (CDP), EC 1.17.4.1
   CDP + Reduced thioredoxin -> DCDP + H2O + Oxidized thioredoxin  (cytosol)
   Genes: ((ECs3117 and ECs3118) and ECs4714) or ((ECs3117 and ECs3118) and ECs3448)

65. Cytidylate kinase (dCMP), EC 2.7.4.13, 2.7.4.14, 2.7.4.25
   ATP + DCMP <-> ADP + DCDP  (cytosol)
   Genes: ECs0993

66. Nucleoside-diphosphate kinase (ATP:dCDP), EC 2.7.4.6
   ATP + DCDP <-> ADP + DCTP  (cytosol)
   Genes: ECs0527 or ECs3380

67. DCTP deaminase, EC 3.5.4.13
   DCTP + H2O + H+ -> DUTP + Ammonium  (cytosol)
   Genes: ECs2872

68. DUTP diphosphatase, EC 3.6.1.-, 3.6.1.23, 3.6.1.9
   DUTP + H2O -> DUMP + H+ + Diphosphate  (cytosol)
   Genes: ECs4515 or ECs3139

69. 5'-nucleotidase (dUMP), EC 3.1.3.5, 3.1.3.89
   DUMP + H2O -> Deoxyuridine + Phosphate  (cytosol)
   Genes: ECs3175 or ECs3598 or ECs5332

70. Deoxyuridine kinase (ATP:Deoxyuridine), EC 2.7.1.145, 2.7.1.21
   ATP + Deoxyuridine -> ADP + DUMP + H+  (cytosol)
   Genes: ECs1740

71. Thymidylate synthase, EC 2.1.1.45
   DUMP + 5,10-Methylenetetrahydrofolate -> 7,8-Dihydrofolate + DTMP  (cytosol)
   Genes: ECs3684

72. DTMP kinase, EC 2.7.4.13, 2.7.4.12, 2.7.4.9
   ATP + DTMP <-> ADP + DTDP  (cytosol)
   Genes: ECs1476

73. Nucleoside-diphosphate kinase (ATP:dTDP), EC 2.7.4.6
   ATP + DTDP <-> ADP + DTTP  (cytosol)
   Genes: ECs0527 or ECs3380

74. Nucleoside triphosphate pyrophosphorylase (dttp), EC 3.6.1.19, 3.6.1.9
   DTTP + H2O -> DTMP + H+ + Diphosphate  (cytosol)
   Genes: ECs3641 or ECs3139

75. 5'-nucleotidase (dTMP), EC 3.1.3.35, 3.1.3.89, 3.1.3.5
   DTMP + H2O -> Phosphate + Thymidine  (cytosol)
   Genes: ECs3175 or ECs3598 or ECs5332

76. Thymidine kinase (ATP:thymidine), EC 2.7.1.145, 2.7.1.21
   ATP + Thymidine -> ADP + DTMP + H+  (cytosol)
   Genes: ECs1740

77. Uridylate kinase (dUMP), EC 2.7.4.13, 2.7.4.4, 2.7.4.9
   ATP + DUMP <-> ADP + DUDP  (cytosol)
   Genes: ECs0173

78. Nucleoside-diphosphate kinase (ATP:dUDP), EC 2.7.4.6
   ATP + DUDP <-> ADP + DUTP  (cytosol)
   Genes: ECs3380 or ECs0527

79. Nucleoside triphosphate pyrophosphorylase (dctp), EC 3.6.1.9, 3.6.1.12, 3.6.1.65
   DCTP + H2O -> DCMP + H+ + Diphosphate  (cytosol)
   Genes: ECs3641 or ECs3139 or ECs2465

80. 5'-nucleotidase (dCMP), EC 3.1.3.5, 3.1.3.89
   DCMP + H2O -> Deoxycytidine + Phosphate  (cytosol)
   Genes: ECs3598 or ECs3175

81. Deoxycytidine deaminase, EC 3.5.4.5
   Deoxycytidine + H2O + H+ -> Deoxyuridine + Ammonium  (cytosol)
   Genes: ECs3035

82. Ribonucleoside-diphosphate reductase (CDP) (glutaredoxin)
   CDP + Glutaredoxin (reduced) -> DCDP + Glutaredoxin (oxidized) + H2O  (cytosol)
   Genes: (ECs0929 and (ECs3538 and ECs3539)) or (ECs4488 and (ECs3538 and ECs3539)) or (ECs2363 and (ECs3538 and ECs3539)) or (ECs1442 and (ECs3538 and ECs3539))

83. Nucleoside triphosphate pyrophosphorylase (ctp), EC 3.6.1.8, 3.6.1.9, 3.6.1.65
   CTP + H2O -> CMP + H+ + Diphosphate  (cytosol)
   Genes: ECs2465 or ECs3641

84. Ribonucleoside-triphosphate reductase (CTP) (flavodoxin)
   CTP + 2 Flavodoxin reduced + 2 H+ -> DCTP + 2 Flavodoxin semi oxidized + H2O  (cytosol)
   Genes: (ECs0715 and ECs4849 and ECs5215 and ECs5214) or (ECs3767 and ECs4849 and ECs5215 and ECs5214) or (ECs0715 and ECs5215) or (ECs3767 and ECs5215)

85. Gp4G hydrolase
   P1,P4-Bis(5'-guanosyl) tetraphosphate + H2O -> 2 GDP + 2 H+  (cytosol)
   Genes: ECs0054

86. GTP amine hydrolysis (spontaneous)
   GTP + H2O + H+ -> Ammonium + XTP  (cytosol)
   Genes: none (spontaneous)

87. Nucleoside-triphosphatase (XTP), EC 3.6.1
   H2O + XTP -> H+ + Phosphate + XDP  (cytosol)
   Genes: ECs5352

88. Nucleoside triphosphate pyrophosphorylase (xtp), EC 3.6.1.66, 3.6.1.-
   H2O + XTP -> H+ + Diphosphate + Xanthosine 5'-phosphate  (cytosol)
   Genes: ECs3830

89. Guanylate cyclase, EC 4.6.1.2, 4.6.1.1
   GTP -> 3',5'-Cyclic GMP + Diphosphate  (cytosol)

90. 3',5'-cyclic-nucleotide phosphodiesterase, EC 3.1.4.35, 3.1.4.17
   3',5'-Cyclic GMP + H2O -> GMP + H+  (cytosol)
   Genes: dosP

91. Nucleoside-diphosphate kinase (ATP:GDP), EC 2.7.4.6
   ATP + GDP <-> ADP + GTP  (cytosol)
   Genes: ECs0527 or ECs3380

92. Nucleoside-diphosphate kinase (ATP:UDP), EC 2.7.4.6
   ATP + UDP <-> ADP + UTP  (cytosol)
   Genes: ECs0527 or ECs3380

93. Nucleoside triphosphate pyrophosphorylase (utp), EC 3.6.1.8, 3.6.1.9
   H2O + UTP -> H+ + Diphosphate + UMP  (cytosol)
   Genes: ECs3641

94. Ribonucleoside-triphosphate reductase (UTP) (flavodoxin)
   2 Flavodoxin reduced + 2 H+ + UTP -> DUTP + 2 Flavodoxin semi oxidized + H2O  (cytosol)
   Genes: (ECs0715 and ECs4849 and ECs5215 and ECs5214) or (ECs3767 and ECs4849 and ECs5215 and ECs5214) or (ECs0715 and ECs5215) or (ECs3767 and ECs5215)

95. Nucleoside-triphosphatase (GTP), EC 3.6.1.5, 3.6.5.5, 3.6.1.15, 3.6.5.3, 3.6.5.1, 3.6.5.2, 3.6.5.6, 3.6.5.4
   GTP + H2O -> GDP + H+ + Phosphate  (cytosol)
   Genes: ECs5140

96. Nucleoside-triphosphatase (GTP) (periplasm), EC 3.6.1.5, 3.6.5.5, 3.6.1.15, 3.6.5.3, 3.6.5.1, 3.6.5.2, 3.6.5.6, 3.6.5.4
   GTP + H2O -> GDP + H+ + Phosphate  (periplasm)
   Genes: ECs1136

97. Nicotinate-nucleotide adenylyltransferase, EC 2.7.7.18, 2.7.7.1
   ATP + H+ + Nicotinate D-ribonucleotide <-> Deamino-NAD+ + Diphosphate  (cytosol)
   Genes: ECs0677

98. Nucleoside triphosphate pyrophosphorylase (gtp), EC 3.6.1.8, 3.6.1.-, 3.6.1.9
   GTP + H2O -> GMP + H+ + Diphosphate  (cytosol)
   Genes: ECs0103 or ECs3641

99. Nucleoside triphosphate pyrophosphorylase (atp), EC 3.6.1.8, 3.6.1.9
   ATP + H2O -> AMP + H+ + Diphosphate  (cytosol)
   Genes: ECs3641

100. Nucleoside triphosphate tripolyhydrolase
   GTP + H2O -> Guanosine + Inorganic triphosphate  (cytosol)
   Genes: ECs0164

101. 5'-nucleotidase (XMP), EC 3.1.3.5
   H2O + Xanthosine 5'-phosphate -> Phosphate + Xanthosine  (periplasm)
   Genes: ECs0533 or ECs5037

102. 5'-nucleotidase (IMP), EC 3.1.3.5, 3.1.3.99
   H2O + IMP -> Inosine + Phosphate  (periplasm)
   Genes: ECs0533 or ECs5037

103. 5'-nucleotidase (dIMP) (periplasm)
   DIMP C10H12N4O7P + H2O -> Deoxyinosine + Phosphate  (periplasm)
   Genes: ECs0533 or ECs5037

104. 5'-nucleotidase (dUMP), EC 3.1.3.5, 3.1.3.89
   DUMP + H2O -> Deoxyuridine + Phosphate  (periplasm)
   Genes: ECs0533 or ECs5037

105. 5'-nucleotidase (UMP), EC 3.1.3.5
   H2O + UMP -> Phosphate + Uridine  (periplasm)
   Genes: ECs0533 or ECs5037

106. 5'-nucleotidase (dCMP), EC 3.1.3.5, 3.1.3.89
   DCMP + H2O -> Deoxycytidine + Phosphate  (periplasm)
   Genes: ECs0533 or ECs5037

107. 5'-nucleotidase (CMP), EC 3.1.3.5, 3.1.3.91
   CMP + H2O -> Cytidine + Phosphate  (cytosol)
   Genes: ECs3598

108. Cytidine deaminase, EC 3.5.4.5
   Cytidine + H2O + H+ -> Ammonium + Uridine  (cytosol)
   Genes: ECs3035

109. Cytidine kinase (GTP), EC 2.7.1.48, 2.7.1.213
   Cytidine + GTP -> CMP + GDP + H+  (cytosol)
   Genes: ECs2873

110. 5'-nucleotidase (CMP), EC 3.1.3.5, 3.1.3.91
   CMP + H2O -> Cytidine + Phosphate  (periplasm)
   Genes: ECs0533 or ECs5037

111. 5'-nucleotidase (dTMP), EC 3.1.3.35, 3.1.3.89, 3.1.3.5
   DTMP + H2O -> Phosphate + Thymidine  (periplasm)
   Genes: ECs0533 or ECs5037

112. 5'-nucleotidase (dAMP), EC 3.1.3.5, 3.1.3.89
   DAMP + H2O -> Deoxyadenosine + Phosphate  (periplasm)
   Genes: ECs0533 or ECs5037

113. 5'-nucleotidase (AMP), EC 3.1.3.5
   AMP + H2O -> Adenosine + Phosphate  (cytosol)
   Genes: ECs3598

114. Adenosine deaminase, EC 3.5.4.4
   Adenosine + H2O + H+ -> Inosine + Ammonium  (cytosol)
   Genes: ECs2331

115. Adenosine kinase, EC 2.7.1.74, 2.7.1.20
   Adenosine + ATP -> ADP + AMP + H+  (cytosol)
   Genes: ECs0527

116. 5'-nucleotidase (AMP), EC 3.1.3.5
   AMP + H2O -> Adenosine + Phosphate  (periplasm)
   Genes: ECs0533 or ECs5037

117. 5'-nucleotidase (dGMP), EC 3.1.3.5, 3.1.3.89
   DGMP + H2O -> Deoxyguanosine + Phosphate  (periplasm)
   Genes: ECs0533 or ECs5037

118. 5'-nucleotidase (GMP), EC 3.1.3.5
   GMP + H2O -> Guanosine + Phosphate  (periplasm)
   Genes: ECs0533 or ECs5037

119. Ribonucleoside-diphosphate reductase (ADP), EC 1.17.4.1
   ADP + Reduced thioredoxin -> DADP + H2O + Oxidized thioredoxin  (cytosol)
   Genes: ((ECs3117 and ECs3118) and ECs3448) or ((ECs3117 and ECs3118) and ECs4714)

120. Deoxyadenylate kinase, EC 2.7.4.11, 2.7.4.13, 2.7.4.3
   ATP + DAMP <-> ADP + DADP  (cytosol)
   Genes: ECs0527

121. Nucleoside-diphosphate kinase (ATP:dADP), EC 2.7.4.6
   ATP + DADP <-> ADP + DATP  (cytosol)
   Genes: ECs0527 or ECs3380

122. DATP amine hydrolysis (spontaneous)
   DATP + H2O + H+ -> DITP(4-) + Ammonium  (cytosol)
   Genes: none (spontaneous)

123. Nucleoside-triphosphatase (dITP)
   DITP(4-) + H2O -> DIDP; 2'-deoxyinosine-5'-diphosphate(3-) + H+ + Phosphate  (cytosol)
   Genes: ECs5352

124. Nucleoside triphosphate pyrophosphorylase (ditp), EC 3.6.1.66, 3.6.1.-
   DITP(4-) + H2O -> DIMP C10H12N4O7P + H+ + Diphosphate  (cytosol)
   Genes: ECs3830

125. 5'-nucleotidase (dIMP)
   DIMP C10H12N4O7P + H2O -> Deoxyinosine + Phosphate  (cytosol)
   Genes: ECs3175 or ECs3598

126. Nucleoside triphosphate pyrophosphorylase (datp), EC 3.6.1.19, 3.6.1.9
   DATP + H2O -> DAMP + H+ + Diphosphate  (cytosol)
   Genes: ECs3641 or ECs2575

127. 5'-nucleotidase (dAMP), EC 3.1.3.5, 3.1.3.89
   DAMP + H2O -> Deoxyadenosine + Phosphate  (cytosol)
   Genes: ECs3175 or ECs3598

128. Deoxyadenosine deaminase, EC 3.5.4.4
   Deoxyadenosine + H2O + H+ -> Deoxyinosine + Ammonium  (cytosol)
   Genes: ECs2331

129. Ribonucleoside-diphosphate reductase (ADP) (glutaredoxin)
   ADP + Glutaredoxin (reduced) -> DADP + Glutaredoxin (oxidized) + H2O  (cytosol)
   Genes: (ECs1442 and (ECs3538 and ECs3539)) or (ECs4488 and (ECs3538 and ECs3539)) or (ECs2363 and (ECs3538 and ECs3539)) or (ECs0929 and (ECs3538 and ECs3539))

130. Ribonucleoside-diphosphate reductase (GDP), EC 1.17.4.1
   GDP + Reduced thioredoxin -> DGDP + H2O + Oxidized thioredoxin  (cytosol)
   Genes: ((ECs3117 and ECs3118) and ECs4714) or ((ECs3117 and ECs3118) and ECs3448)

131. Deoxyguanylate kinase (dGMP:ATP), EC 2.7.4.13, 2.7.4.12, 2.7.4.8
   ATP + DGMP <-> ADP + DGDP  (cytosol)
   Genes: ECs4523

132. Nucleoside-diphosphate kinase (ATP:dGDP), EC 2.7.4.6
   ATP + DGDP <-> ADP + DGTP  (cytosol)
   Genes: ECs0527 or ECs3380

133. Nucleoside triphosphate pyrophosphorylase (dgtp), EC 3.6.1.-, 3.6.1.19, 3.6.1.9
   DGTP + H2O -> DGMP + H+ + Diphosphate  (cytosol)
   Genes: ECs0103 or ECs3641

134. 5'-nucleotidase (dGMP), EC 3.1.3.5, 3.1.3.89
   DGMP + H2O -> Deoxyguanosine + Phosphate  (cytosol)
   Genes: ECs3175 or ECs3598

135. Nucleoside triphosphate tripolyhydrolase, EC 3.1.5.1
   DGTP + H2O -> Deoxyguanosine + Inorganic triphosphate  (cytosol)
   Genes: ECs0164

136. Ribonucleoside-diphosphate reductase (GDP) (glutaredoxin)
   GDP + Glutaredoxin (reduced) -> DGDP + Glutaredoxin (oxidized) + H2O  (cytosol)
   Genes: (ECs0929 and (ECs3538 and ECs3539)) or (ECs4488 and (ECs3538 and ECs3539)) or (ECs1442 and (ECs3538 and ECs3539)) or (ECs2363 and (ECs3538 and ECs3539))

137. Ribonucleoside-diphosphate reductase (UDP), EC 1.17.4.1
   Reduced thioredoxin + UDP -> DUDP + H2O + Oxidized thioredoxin  (cytosol)
   Genes: ((ECs3117 and ECs3118) and ECs4714) or ((ECs3117 and ECs3118) and ECs3448)

138. Ribonucleoside-diphosphate reductase (UDP) (glutaredoxin)
   Glutaredoxin (reduced) + UDP -> DUDP + Glutaredoxin (oxidized) + H2O  (cytosol)
   Genes: (ECs0929 and (ECs3538 and ECs3539)) or (ECs1442 and (ECs3538 and ECs3539)) or (ECs4488 and (ECs3538 and ECs3539)) or (ECs2363 and (ECs3538 and ECs3539))

139. Ribonucleoside-triphosphate reductase (ATP) (flavodoxin)
   ATP + 2 Flavodoxin reduced + 2 H+ -> DATP + 2 Flavodoxin semi oxidized + H2O  (cytosol)
   Genes: (ECs0715 and ECs4849 and ECs5215 and ECs5214) or (ECs3767 and ECs4849 and ECs5215 and ECs5214) or (ECs0715 and ECs5215) or (ECs3767 and ECs5215)

140. Ribonucleoside-triphosphate reductase (GTP) (flavodoxin)
   2 Flavodoxin reduced + GTP + 2 H+ -> DGTP + 2 Flavodoxin semi oxidized + H2O  (cytosol)
   Genes: (ECs0715 and ECs4849 and ECs5215 and ECs5214) or (ECs3767 and ECs4849 and ECs5215 and ECs5214) or (ECs0715 and ECs5215) or (ECs3767 and ECs5215)

Genes: ECs1255, ECs5191, ECs2331, ECs4602, ECs0527, ECs4736, ECs4239, ECs3922, ECs0522, ECs2779, ECs0054, ECs3762, ECs3035, ECs2873, ECs0993, ECs0390, ECs2872, ECs4523, ECs3039, ECs3038, ECs1740, ECs5341, ECs5343, ECs4515, ECs3139, ECs1476, ECs0530, ECs3756, ECs0265, ECs0129, ECs3739, ECs3740, ECs3741, ECs0033, ECs1254, ECs2148, ECs3380, ECs5140, ECs5352, ECs1136, ECs0677, ECs0103, ECs3641, ECs3830, ECs2465, ECs2575, ECs0164, ECs3175, ECs3598, ECs5332, ECs0533, ECs5037, dosP, ECs1256, ECs0715, ECs4849, ECs5215, ECs5214, ECs3767, ECs4761, ECs1258, ECs1253, ECs3684, ECs1257, ECs0173, ECs3117, ECs3118, ECs3448, ECs4714, ECs3360, ECs1442, ECs3538, ECs3539, ECs4488, ECs2363, ECs0929, xapA